Reaction: 3,3',5-triiodo-L-thyronine,iodide:acceptor oxidoreductase (iodinating)
KEGG reaction R03734

Equation
Thyroxine + Reduced acceptor <=> Triiodothyronine + Iodide + Acceptor + H+

Compounds
  Acceptor (C00028)
  Reduced acceptor (C00030)
  H+ (C00080, H)
  Iodide (C00708, I)
  Thyroxine (C01829, C15H11I4NO4)
  Triiodothyronine (C02465, C15H12I3NO4)

Substrate-product pairs
  Thyroxine / Triiodothyronine (RC00949)

Enzymes
  1.97.1.11 Transferred to (EC 1.21.99.4)

Cross-references
  RHEA: 19748
